Targeting epigenetic regulators for inflammation: Mechanisms and intervention therapy
Targeting epigenetic regulators for inflammation: Mechanisms and intervention therapy. Su Zhang, et al. MedComm (2020). 2022 Dec;3(4):e173. PMC9477794, F2

Activation of key signaling pathways in immune cells during inflammation response. Signal (A): In the canonical nuclear factor‐κB (NF‐κB) signaling pathway, lipopolysaccharide (LPS) activates Toll‐like receptors (TLRs), and MyD88 delivers this signaling to a serious of adaptor protein leading to activation of IκB kinase (IKK)β in IKK complex, subsequently activating phosphorylation of IκBα, which is degraded by the proteasome in further. NF‐κB (RelA and P50) homo‐ or heterodimers translocated into nucleus to regulate target genes expression, such as interleukin (IL)‐6, interferons (IFNs). Signal (B): Type Ⅰ IFN activate canonical signaling pathways leading JAK/STAT cascades signaling transduction. ISGF3 complex is formed by IRF9 and phosphorylation STAT1 STAT2, activating downstream targeting genes interferon‐stimulated genes (ISGs) (examples, IL‐17, IL‐10) after transporting into the nucleus. Signal (C): In the canonical NLRP3 (Nod‐like receptor family pyrin domain containing 3) inflammasome pathway, expression of NLRP3 is regulated by MyD88–NF‐κB pathway. Once activation, NLRP3 undergoes oligomerization, recruit ASC (apoptosis‐associated speck‐like protein containing CARD) and pro‐caspase‐1 to assemble NLRP3 inflammasome, which induces caspase activation and IL‐1β, IL‐18 maturation. These cytokines promote inflammatory responses in target tissues (created with BioRender.com).

Possible Homo sapiens genes, matched automatically to the figure's text: MYD88, RELA, NLRP3, IL1B
Possible Mus musculus genes, matched automatically to the figure's text: Myd88, Rela, Ifna, Stat1, Stat2, Irf9, Nlrp3, Il1b
